iAM_Pk459: Alanine and Aspartate Metabolism
Organism: Plasmodium knowlesi strain H
2 reactions and 2 genes.
The model file names no subsystems; reactions are grouped by the subsystem or pathway that their identifiers have in BiGG, VMH, KEGG or MetaCyc, so a group may be only a fragment of its pathway.

- L-Aspartate + ATP + L-Glutamine + H2O => AMP + L-Asparagine + L-Glutamate + H+ + Diphosphate in the cytosol. Asparagine synthase (glutamine-hydrolysing) (EC 6.3.5.4), encoded by PKNH_0833200. Rhea 12231, 12229; KEGG R00578; MetaNetX MNXR96059.
- 2-Oxoglutarate + L-Aspartate <=> L-Glutamate + Oxaloacetate in the cytosol. Aspartate transaminase (EC 2.6.1.1), encoded by PKNH_0416400. Rhea 21824, 21827; KEGG R00355; MetaNetX MNXR96079.